The ECA biosynthetic pathway and genes of the wec gene cluster
The Modality of Enterobacterial Common Antigen Polysaccharide Chain Lengths Is Regulated by o349 of the wec Gene Cluster of Escherichia coli K-12. Kathleen Barr, et al. J Bacteriol. 1999 Oct;181(20):6564-6568. PMC103799, FIG. 1

The ECA biosynthetic pathway and genes of the wec gene cluster. (A) Current status of our knowledge concerning the enzymatic reactions involved in the biosynthesis and assembly of ECA. The genetic determinants of the various enzymes are indicated next to the reaction catalyzed by each of the respective enzymes. Abbreviations are as follows: Und-P, undecaprenylmonophosphate; Und-PP, undecaprenylpyrophosphate; Glc, glucose; GlcNAc, N-acetyl-d-glucosamine; ManNAc, N-acetyl-d-mannosamine; ManNAcA, N-acetyl-d-mannosaminuronic acid; Glc-1-P, glucose 1-phosphate; FucNH2, 4-amino-4,6-dideoxy-d-glucose; Fuc4NAc, 4-acetamido-4,6-dideoxy-d-glucose; CoASH, coenzyme A; α-KG, α-ketoglutaric acid; PPi, inorganic pyrophosphate; ECAPG, phosphoglyceride-linked ECA polysaccharide chains. The structures of lipids I, II, and III are defined in the inset. (B) The wec gene cluster. Arrowheads designate the direction of transcription. The 14-kb scale below the gene cluster is provided for reference.
